SynGO synapse annotation of Snx1
Organism: Mus musculus
Type: Gene Ontology causal activity model
Rationale: SNX1 was enriched in postsynaptic density fractions. SNX1 was localized in dendrites and dendritic spines. Literal: "SNX1 also exhibited similar distribution with the highest density of immunoreactive particles on the cytoplasmic boundary of the PSD (Fig. 6j, k, n).". Experimental description: Materials and methods Immunohistochemistry Under deep pentobarbital anesthesia (100 mg/kg of body weight, i.p.), four wild-type eight-week-old male C57BL/6N mice were perfused. Subcellular fractionation Forebrains from five adult male C57BL/6N mice were homogenized.
Gene products: Snx1

Annotated activities:
1. activity of Snx1 [cell fractionation, electron microscopy, immunodetection assay, qualitative western immunoblotting: PMID 24261326]
   occurs in: postsynaptic density, intracellular component (part of hippocampal formation) [PMID 24261326]